Irani2015 - Genome-scale metabolic model of P.pastoris N-glycosylation (BioModels BIOMD0000001096): Host N-glycosylation
Organism: Komagataella pastoris
8 reactions and 5 genes.

1. Host glycosylation (r2174)
   (Glc)3(GlcNAc)2(Man)9(PP-Dol)1 -> Dolichyl phosphate_C20H37O4P(C5H8)n + Host-(Glc)3(GlcNAc)2(Man)9  (ER)
   Genes: PAS_chr1-4_0685

2. Host Glucosidase1 (r2175)
   H2O_H2O + Host-(Glc)3(GlcNAc)2(Man)9 -> D-Glucose_C6H12O6 + Host-(Glc)2(GlcNAc)2(Man)9  (ER)
   Genes: PAS_chr1-1_0215

3. Host Glucosidase2 (r2176)
   H2O_H2O + Host-(Glc)2(GlcNAc)2(Man)9 -> D-Glucose_C6H12O6 + Host-(Glc)1(GlcNAc)2(Man)9  (ER)
   Genes: PAS_chr2-1_0778

4. Host Glucosidase3 (r2177)
   H2O_H2O + Host-(Glc)1(GlcNAc)2(Man)9 -> D-Glucose_C6H12O6 + Host-(GlcNAc)2(Man)9  (ER)
   Genes: PAS_chr2-1_0778

5. Host mannosidase (r2178)
   H2O_H2O + Host-(GlcNAc)2(Man)9 -> D-Mannose_C6H12O6 + Host-(GlcNAc)2(Man)8  (ER)
   Genes: PAS_chr2-1_0753

6. Host-(GlcNAc)2(Man)8 transport, Golgi (r2179)
   Host-(GlcNAc)2(Man)8 [ER] <-> Host-(GlcNAc)2(Man)8 [golgi]

7. Host Mannosyltransferase1 (r2180)
   GDP-D-mannose_C16H25N5O16P2 + Host-(GlcNAc)2(Man)8 -> GDP_C10H15N5O11P2 + Host-(GlcNAc)2(Man)9  (golgi)
   Genes: PAS_chr1-3_0251

8. Host-(GlcNAc)2(Man)9 transport, cytosol (r2181)
   Host-(GlcNAc)2(Man)9 [golgi] <-> Host-(GlcNAc)2(Man)9 [cytosol]